An Integrated Approach Combining Chemical Profiling, Network Pharmacology, and Experimental Validation Is Used to Clarify the Pharmacological Basis of the Yiqi‐Tongluo‐Huoxue‐Mingmu Formula in Diabetic Retinopathy
An Integrated Approach Combining Chemical Profiling, Network Pharmacology, and Experimental Validation Is Used to Clarify the Pharmacological Basis of the Yiqi‐Tongluo‐Huoxue‐Mingmu Formula in Diabetic Retinopathy. Yuan Gao, et al. J Diabetes Res. 2026;2026(NA). PMC13238508, F10

Schematic diagram of YQMM improving DR by regulating targets such as TP53, ESR1, JUN, and STAT3, as well as modulating key pathways including AGE‐RAGE, PI3K‐Akt, and HIF‐1

Text mining of the figure suggests these Homo sapiens genes: TP53, ESR1, JUN, STAT3
Text mining of the figure suggests these Mus musculus genes: oh, Esr1, Jun, Stat3, Mp
